Triclosan
Gasterosteus aculeatus, Comparative Toxicogenomics Database, MeSH D014260

Triclosan results in increased activity of protein:
- ESR1 (PMID 24689804)
